HSD17B4 (Homo sapiens): relations recorded in Recon X
These relations were computed from reaction records, so a cited paper may support only one of the underlying steps.

HSD17B4 catalyses a step that follows the step catalysed by ABCD1 [PMID 7876265, 11124748, 11411544, 17039367, 18854420, 20558530 and 1 more]; ABCD2 [PMID 11124748, 17039367, 18854420, 20626744]; ABCD3 [PMID 1679347, 7487879, 8188243, 11356164, 11591435, 12814641 and 1 more]; ACAA1 [PMID 7567999, 7649996, 7775433, 7846063, 7923814, 7946524 and 13 more]; ACAA2 [PMID 7567999, 7649996, 7775433, 7846063, 7923814, 7946524 and 13 more]; ACADL [PMID 7775433, 8973539, 10407780, 11356164, 11356167]; ACADM [PMID 8943006, 11356170]; ACAT2 [PMID 1679347, 3821403, 7487879, 7876265, 8188243, 9827430 and 18 more]; ACOT2 [PMID 1679347, 3821403, 7487879, 7876265, 8188243, 9827430 and 17 more]; ACOT4 [PMID 1679347, 3821403, 7487879, 7876265, 8188243, 9153233 and 27 more]; ACOT8 [PMID 1121274, 1679347, 3746130, 3821403, 6378901, 7487879 and 31 more]; ACOX1 [PMID 486181, 1651711, 6798973, 7775433, 7876265, 8656081 and 15 more]; ACOX2 [PMID 8387517, 8902629, 8943006, 9089413, 9271077, 10709654 and 3 more]; ACOX3 [PMID 7775433, 8387517, 8902629, 8943006, 8973539, 9089413 and 7 more]; ACSL1 [PMID 1679347, 3821403, 7487879, 7876265, 8188243, 9784915 and 20 more]; ACSL3 [PMID 1679347, 3821403, 7487879, 7876265, 8188243, 9784915 and 20 more]; ACSL4 [PMID 1679347, 3821403, 7487879, 7876265, 8188243, 9784915 and 20 more]; ACSL5 [PMID 1679347, 3821403, 7487879, 7876265, 8188243, 9784915 and 20 more]; ACSS1 [PMID 4140137, 4190298, 10727395]; ACSS2 [PMID 4140137, 4190298, 10727395]; ACSS3 [PMID 4140137, 4190298, 10727395]; ALDOB [PMID 1679347, 1735445, 1988962, 2355017, 3821403, 6361812 and 20 more]; ALDOC [PMID 1679347, 1735445, 1988962, 2355017, 3821403, 6361812 and 20 more]; BAAT [PMID 1679347, 3821403, 7487879, 7876265, 8188243, 9153233 and 27 more]; CRAT [PMID 1679347, 3821403, 7487879, 7654220, 7829107, 7876265 and 18 more].
HSD17B4 catalyses a step that follows the step catalysed by CROT [PMID 2005, 1679347, 3821403, 7487879, 7829107, 7876265 and 19 more]; CYP4F8 [PMID 10405341, 10727395]; DBI [PMID 8001684, 9827430, 11859412, 15060085, 16908521, 20511713]; ECH1 [PMID 7558027, 10319576, 11111079]; ECHS1 [PMID 4452359, 6137188, 7567999, 7649996, 7775433, 7834997 and 18 more]; ECI1 [PMID 7775433, 8902629, 9089413, 11356164]; ECI2 [PMID 2303409, 7775433, 7876265, 8902629, 9089413, 10419495 and 7 more]; EHHADH [PMID 486181, 1651711, 6798973, 7876265, 8902629, 9089413 and 5 more]; ESD [PMID 4436331, 8460164, 10727395]; FASN [PMID 4452359, 6137188, 7567999, 7834997, 8962082, 11750882 and 2 more]; FOLR3 [PMID 1119805, 2383427, 15094208]; GGT1 [PMID 4452359, 6137188, 7567999, 7834997, 8962082, 11750882]; GGT5 [PMID 4452359, 6137188, 7567999, 7834997, 8962082, 11750882]; GLYCTK [PMID 4452359, 4561013, 6137188, 7567999, 7834997, 8962082 and 2 more]; GNPAT [PMID 1679347, 3821403, 7487879, 7876265, 8188243, 9459311 and 16 more]; HADH [PMID 4452359, 6137188, 7567999, 7834997, 8962082, 11750882]; HADHB [PMID 7567999, 7649996, 7775433, 7846063, 7923814, 7946524 and 14 more]; HSD17B10 [PMID 4452359, 6137188, 7567999, 7834997, 8962082, 11750882]; IDH1 [PMID 1679347, 1735445, 1988962, 2355017, 3821403, 6361812 and 20 more]; IDH2 [PMID 1679347, 1735445, 1988962, 2355017, 3821403, 6361812 and 20 more]; ITPA [PMID 1679347, 1735445, 1988962, 2355017, 3821403, 6361812 and 21 more]; IVD [PMID 8943006, 11356170]; LSS [PMID 7946524, 11969204, 17925399, 17925400, 18830876, 18830877]; MECR [PMID 4452359, 6137188, 7567999, 7834997, 8962082, 11750882]; MSMO1 [PMID 12829805].
HSD17B4 catalyses a step that follows the step catalysed by MTHFD1 [PMID 1119805, 2383427, 2786332, 10727395]; MTHFD2L [PMID 1119805, 2383427, 2786332]; MYO5B [PMID 7567999, 7946524, 11969204]; NSDHL [PMID 12829805]; OLAH [PMID 4452359, 6137188, 7567999, 7834997, 8962082, 9159116 and 1 more]; OXSM [PMID 7567999]; PECR [PMID 4452359, 6137188, 7567999, 7834997, 8962082, 11750882]; SCP2 [PMID 1679347, 3821403, 7487879, 7876265, 8188243, 9827430 and 16 more]; SHMT1 [PMID 1119805, 2383427, 8505317, 8611185, 9038835]; SLC19A1 [PMID 1119805, 2383427, 11375437, 14770311]; SLC27A2 [PMID 1679347, 3821403, 7487879, 7876265, 8188243, 9784915 and 21 more]; SLC7A9 [PMID 10727395, 12739169]; TUBA8 [PMID 4452359, 6137188, 7558027, 7567999, 7649996, 7775433 and 26 more].
HSD17B4 catalyses a step that precedes the step catalysed by ABCD1 [PMID 17039367, 18854420]; ACAA1 [PMID 486181, 1651711, 1679347, 3821403, 6766863, 6798973 and 44 more]; ACAA2 [PMID 7567999, 7649996, 7775433, 7846063, 7923814, 7946524 and 16 more]; ACADL [PMID 7775433, 8973539, 10407780, 11356164, 11356167]; ACAT2 [PMID 1679347, 3821403, 7487879, 7876265, 8188243, 9827430 and 16 more]; ACOT2 [PMID 10092594, 10944470]; ACOT4 [PMID 1679347, 7487879, 8188243, 9153233, 9827430, 10092594 and 11 more]; ACOT8 [PMID 1121274, 1679347, 3746130, 6378901, 7487879, 8188243 and 16 more]; ACOX1 [PMID 7775433, 7876265, 8159712, 8973539, 10407780, 11124748 and 6 more]; ACOX2 [PMID 7775433, 10407780, 11181649]; ACOX3 [PMID 7775433, 8973539, 10407780, 11356164, 11356167]; ACSS1 [PMID 4140137, 4190298, 10727395]; ACSS2 [PMID 4140137, 4190298, 10727395]; ACSS3 [PMID 4140137, 4190298, 10727395]; ALDH1L1 [PMID 10727395]; ALDOB [PMID 1735445, 1988962, 2355017, 6361812, 7892212]; ALDOC [PMID 1735445, 1988962, 2355017, 6361812, 7892212]; BAAT [PMID 1679347, 7487879, 8188243, 9153233, 10092594, 10578051 and 7 more]; CAT [PMID 1679347, 3821403, 7487879, 7876265, 8188243, 8769411 and 19 more]; CRAT [PMID 1679347, 3821403, 7487879, 7654220, 7829107, 7876265 and 18 more]; CROT [PMID 2005, 1679347, 7487879, 7829107, 8188243, 9827430 and 10 more]; DHCR24 [PMID 12829805, 17984220, 19520779, 19520780]; EBP [PMID 10391219, 12829805]; ECH1 [PMID 7558027, 10319576, 11111079]; ECHS1 [PMID 4452359, 6137188, 7567999, 7649996, 7775433, 7834997 and 18 more].
HSD17B4 catalyses a step that precedes the step catalysed by ECI1 [PMID 7775433, 11356164]; ECI2 [PMID 2303409, 7775433, 10419495, 10709653, 11296696, 11330072 and 4 more]; EHHADH [PMID 486181, 1651711, 6798973, 8902629, 9089413, 11124748 and 3 more]; ESD [PMID 4436331, 8460164, 10727395]; FASN [PMID 4452359, 6137188, 7567999, 7834997, 8962082, 11750882 and 2 more]; FOLR3 [PMID 1119805, 2383427, 15094208]; GGT1 [PMID 4452359, 6137188, 7567999, 7834997, 8962082, 11750882]; GGT5 [PMID 4452359, 6137188, 7567999, 7834997, 8962082, 11750882]; GLYCTK [PMID 220505, 4452359, 5671058, 6137188, 7567999, 7834997 and 2 more]; HADH [PMID 4452359, 6137188, 7567999, 7834997, 8962082, 10600649 and 2 more]; HADHB [PMID 7567999, 7649996, 7775433, 7846063, 7923814, 7946524 and 16 more]; HSD17B10 [PMID 4452359, 6137188, 7567999, 7834997, 8962082, 11750882]; IDH1 [PMID 1735445, 1988962, 2355017, 6361812, 7892212]; IDH2 [PMID 1735445, 1988962, 2355017, 6361812, 7892212]; ITPA [PMID 10727395]; MECR [PMID 4452359, 6137188, 7567999, 7834997, 8962082, 11750882]; MTHFD1 [PMID 1119805, 2383427, 2786332, 10727395]; MTHFD2L [PMID 1119805, 2383427, 2786332]; MTR [PMID 1119805, 2383427, 8968736, 9013615]; MYO5B [PMID 7567999, 7946524, 11969204]; OLAH [PMID 4452359, 6137188, 7567999, 7834997, 8962082, 9159116 and 1 more]; OXSM [PMID 7567999]; PECR [PMID 4452359, 6137188, 7567999, 7834997, 8962082, 11750882]; SCP2 [PMID 1679347, 1703300, 7487879, 8188243, 8656081, 8902629 and 12 more]; SHMT1 [PMID 1119805, 2383427, 8505317, 8611185, 9038835].
HSD17B4 catalyses a step that precedes the step catalysed by SLC19A1 [PMID 1119805, 2383427, 11375437, 14770311]; SLC26A4 [PMID 10727395, 12759755]; SLC7A9 [PMID 10727395, 12739169]; TM7SF2 [PMID 7946524, 11969204, 16784888]; TUBA8 [PMID 2303409, 4452359, 6137188, 7558027, 7567999, 7649996 and 33 more]; TYMS [PMID 1119805, 2243092, 2383427, 14967037].
HSD17B4 controls consumption of (15Z)-tetracosenoyl-CoA [PMID 20626744]; (2-trans,6-cis)-dodeca-2,6-dienoyl-CoA [PMID 20558530]; (3S)-3-Hydroxy-cis,cis-palmito-7,10-dienoyl-CoA [PMID 7775433, 10407780]; (4Z,7Z,10Z,13Z,16Z)-docosapentaenoyl-CoA; (4Z,7Z,10Z,13Z,16Z,19Z)-docosahexaenoyl-CoA; (5Z,8Z,11Z,14Z,17Z)-icosapentaenoyl-CoA; (6R)-5,10-methylenetetrahydrofolate(2-) [PMID 1119805, 2383427]; (6Z,9Z,12Z,15Z)-octadecatetraenoyl-CoA [PMID 20558530]; (6Z,9Z,12Z,15Z,18Z)-tetracosapentaenoyl-CoA; (6Z,9Z,12Z,15Z,18Z,21Z)-tetracosahexaenoyl-CoA; (9Z,12Z,15Z,18Z)-tetracosatetraenoyl-CoA; (9Z,12Z,15Z,18Z,21Z)-Tetracosaheptaenoyl-CoA; (R)-3-hydroxybutanoyl-CoA(4-) [PMID 10319576, 11111079]; 2,5-diamino-6-ribosylamino-4(3H)pyrimidinone 5'-triphosphate [PMID 10727395]; 3-Oxododecanoyl-[acp] [PMID 4452359, 6137188, 7567999, 7834997, 8962082, 11750882]; 3-Oxooctanoyl-[acp] [PMID 4452359, 6137188, 7567999, 7834997, 8962082, 11750882]; 3-oxopalmitoyl-[acyl-carrier protein] [PMID 4452359, 6137188, 7567999, 7834997, 8962082, 11750882]; 3-oxopristanoyl-CoA(4-) [PMID 11060359]; 3alpha,7alpha,12alpha-trihydroxy-5beta-cholest-24-en-26-oyl-CoA [PMID 8902629, 16766224]; 3alpha,7alpha,24-trihydroxy-5beta-cholestan-26-oyl-CoA [PMID 8902629, 16766224]; 4,4-dimethyl-5alpha-cholesta-8,14,24-trien-3beta-ol [PMID 7946524, 11969204]; 5-methyltetrahydrofolic acid [PMID 1119805, 2383427]; Hexanoyl-[acp] [PMID 4452359, 6137188, 7567999, 7834997, 8962082, 11750882]; acetoacetyl-CoA(4-) [PMID 10319576, 11111079]; adipoyl-CoA [PMID 9827430, 15060085].
HSD17B4 controls consumption of carboxyacetyl-[acyl-carrier protein] [PMID 4452359, 6137188, 7567999, 7834997, 8962082, 11750882]; coenzyme A(4-) [PMID 1679347, 3821403, 7487879, 7876265, 8188243, 9827430 and 15 more]; coproporphyrinogen I [PMID 17360334]; decanoyl-CoA(4-) [PMID 11411544]; decanoyl-[acyl-carrier protein] [PMID 4452359, 6137188, 7567999, 7834997, 8962082, 11750882]; formamidopyrimidine nucleoside triphosphate [PMID 10727395]; formate [PMID 7946524, 10727395, 11969204]; gamma-linolenoyl-CoA(4-); hexacosanoyl-CoA; hexanoyl-CoA [PMID 12654921]; holo-[acyl-carrier protein] [PMID 4452359, 6137188, 7567999, 7834997, 8962082, 11750882]; icosanoyl-CoA; lanosterol [PMID 7946524, 11969204]; lauroyl-CoA(4-) [PMID 11411544]; myristoyl-CoA(4-) [PMID 11411544]; myristoyl-[acyl-carrier protein] [PMID 4452359, 6137188, 7567999, 7834997, 8962082, 11750882]; octanoyl-CoA(4-) [PMID 11411544]; palmitoyl-CoA(4-) [PMID 7876265, 11411544]; pristanoyl-CoA [PMID 1679347, 7487879, 8188243, 11591435, 12814641, 15599942]; stearoyl-CoA(4-); tetracosanoyl-CoA; trans-Dec-2-enoyl-[acp] [PMID 7567999]; trans-Hex-2-enoyl-[acp] [PMID 7567999]; trans-Tetradec-2-enoyl-[acp] [PMID 7567999]; trans-dec-2-enoyl-CoA [PMID 20558530].
HSD17B4 controls consumption of trans-dec-3-enoyl-CoA [PMID 7775433, 11356164]; trans-dodec-2-enoyl-CoA(4-) [PMID 10709653, 11296696, 11330072, 16766224]; trans-hex-2-enoyl-CoA [PMID 12654921, 20064629]; uroporphyrinogen I [PMID 17360334]; zymosterol intermediate 2 [PMID 12829805].
HSD17B4 controls production of (3S)-3-Hydroxy-cis,cis-palmito-7,10-dienoyl-CoA [PMID 7775433, 10407780]; (3Z,6Z)-dodecadienoyl-CoA [PMID 20558530]; (4Z,7Z,10Z,13Z,16Z)-docosapentaenoyl-CoA; (4Z,7Z,10Z,13Z,16Z,19Z)-docosahexaenoyl-CoA; (5Z,8Z,11Z,14Z,17Z)-icosapentaenoyl-CoA; (6R)-5,10-methylenetetrahydrofolate(2-) [PMID 1119805, 2383427]; (6Z,9Z,12Z,15Z)-octadecatetraenoyl-CoA; (7Z,10Z,13Z,16Z,19Z)-docosapentaenoyl-CoA; (R)-3-hydroxybutanoyl-CoA(4-) [PMID 10319576, 11111079]; 2,5-diamino-6-ribosylamino-4(3H)pyrimidinone 5'-triphosphate [PMID 10727395]; 3-Oxododecanoyl-[acp] [PMID 4452359, 6137188, 7567999, 7834997, 8962082, 11750882]; 3-Oxooctanoyl-[acp] [PMID 4452359, 6137188, 7567999, 7834997, 8962082, 11750882]; 3-oxopalmitoyl-[acyl-carrier protein] [PMID 4452359, 6137188, 7567999, 7834997, 8962082, 11750882]; 3-oxopristanoyl-CoA(4-) [PMID 11060359]; 3alpha,7alpha,12alpha-trihydroxy-24-oxo-5beta-cholestan-26-oyl-CoA(4-); 3alpha,7alpha-dihydroxy-5beta-cholest-24-enoyl-CoA; 4,4-dimethyl-5alpha-cholesta-8,14,24-trien-3beta-ol [PMID 7946524, 11969204]; 5-methyltetrahydrofolic acid [PMID 1119805, 2383427]; Hexanoyl-[acp] [PMID 4452359, 6137188, 7567999, 7834997, 8962082, 11750882]; acetoacetyl-CoA(4-) [PMID 10319576, 11111079]; acetyl-CoA(4-) [PMID 1679347, 3821403, 7487879, 7876265, 8188243, 9827430 and 15 more]; adipoyl-CoA [PMID 9827430, 15060085]; arachidonoyl-CoA(4-); butyryl-CoA(4-) [PMID 11356164, 20064629]; carboxyacetyl-[acyl-carrier protein] [PMID 4452359, 6137188, 7567999, 7834997, 8962082, 11750882].
HSD17B4 controls production of cis-dodec-3-enoyl-CoA(4-) [PMID 10709653, 11296696, 11330072, 16766224]; coproporphyrinogen I [PMID 17360334]; decanoyl-CoA(4-) [PMID 10709653, 11296696, 11330072, 11411544, 16766224]; decanoyl-[acyl-carrier protein] [PMID 4452359, 6137188, 7567999, 7834997, 8962082, 11750882]; formamidopyrimidine nucleoside triphosphate [PMID 10727395]; formate [PMID 7946524, 10727395, 11969204]; gamma-linolenoyl-CoA(4-); hexanoyl-CoA [PMID 12654921]; holo-[acyl-carrier protein] [PMID 4452359, 6137188, 7567999, 7834997, 8962082, 11750882]; hydrogen peroxide [PMID 1679347, 3821403, 7487879, 7876265, 8188243, 9827430 and 14 more]; icosanoyl-CoA [PMID 11124748]; lanosterol [PMID 7946524, 11969204]; lauroyl-CoA(4-) [PMID 11411544]; myristoyl-CoA(4-) [PMID 7876265, 11411544]; myristoyl-[acyl-carrier protein] [PMID 4452359, 6137188, 7567999, 7834997, 8962082, 11750882]; octanoyl-CoA(4-) [PMID 11411544, 20558530]; palmitoyl-CoA(4-); propionyl-CoA(4-) [PMID 1679347, 7487879, 8188243, 11591435, 12814641, 15599942]; stearoyl-CoA(4-); succinyl-CoA(5-) [PMID 9827430, 15060085]; tetracosanoyl-CoA; trans-Dec-2-enoyl-[acp] [PMID 7567999]; trans-Hex-2-enoyl-[acp] [PMID 7567999]; trans-Tetradec-2-enoyl-[acp] [PMID 7567999]; trans-dec-3-enoyl-CoA [PMID 7775433, 11356164].
HSD17B4 controls production of trans-hex-2-enoyl-CoA [PMID 12654921]; uroporphyrinogen I [PMID 17360334]; zymosterol [PMID 12829805].
HSD17B4 is in a complex with ACAA1; ACOX1; ACOX3; EHHADH; TUBA8.